Organism: Erythrobacter litoralis (strain HTCC2594)

Sub-pathway: S-adenosyl-L-methionine from L-methionine
Step 1 of 1: S-adenosylmethionine synthase, gene metK (ELI_14285), UniProt Q2N5U2, EC 2.5.1.6
  L-methionine + ATP + H2O = S-adenosyl-L-methionine + phosphate + diphosphate [RHEA:21080]
  Cofactors: Mg(2+), K(+)
  Location: Cytoplasm
  Function: Catalyzes the formation of S-adenosylmethionine (AdoMet) from methionine and ATP. The overall synthetic reaction is composed of two sequential steps, AdoMet formation and the subsequent tripolyphosphate hydrolysis which occurs prior to release of AdoMet from the enzyme.
  Evidence for the pathway: by sequence model

Pathway: S-adenosyl-L-methionine biosynthesis (amino-acid biosynthesis) in Erythrobacter litoralis (strain HTCC2594).
